Ubiquinone metabolism

Organism: Theileria parva Muguga
Source: Library of Apicomplexan Metabolic Pathways (LAMP)

Ubiquinone, also known as coenzyme Q is an integral component of electron transport chain. In electron transport chain of inner mitochondrial membrane, ubiquinone acts as an electron carrier transferring electrons from NADH dehydrogenase (complex I), malate:quinone oxidoreductase and succinate dehydrogenase (complex II) to cytochrome bc1 complex (complex III). Ubiquinone is synthesised from chorimsate, which is salvaged from host as shikimate pathway is absent. The other important co-substrates involved in this pathway are glutamine, isoprenoids (terpenoid metabolism) and S-adenosyl methionine (methionine metabolism). This pathway is identical in Toxoplasma, Plasmodia, Cryptosporidia and Piroplasma species and two enzymes, oxo-acid lyase and 3-octaprenyl-4-hydroxybenzoate carboxy-lyase are missing in the genomes of all apicomplexan species.

Sources and fates of metabolites:
- substrate Chorismate, from Host
- product Pyruvate, used in Pyruvate metabolism
- substrate Glutamine, from Host
- product Glutamate, used in Glutamate metabolism
- substrate All-trans-Geranyl-Geranyl-PP, from Terpenoid metabolism
- substrate S-adenosylmethionine, from Methionine metabolism
- product S-adenosylhomocysteine, used in Methionine metabolism

Enzymes:
- UbiB Hydroxylase (2-octaprenylphenol hydroxylase); EC Number: 1.14.13.-; Gene id: TP02_0351
- FAD-dependent monooxygenase (Ubiquinone biosynthesis monooxygenase); EC Number: 1.14.13.-; Gene id: TP02_0906
- Ubiquinone/menaquinone biosynthesis methyltransferase; EC Number: 2.1.1.-; Gene id: TP03_0413
- Ubiquinone/menaquinone biosynthesis methyltransferase; EC Number: 2.1.1.-; Gene id: TP04_0806
- 3-demethylubiquinone-9 3-O-methyltransferase; EC Number: 2.1.1.64; Gene id: TP02_0197
- p-hydroxybenzoate-polyprenyltransferase; EC Number: 2.5.1.-; Gene id: TP03_0802
- 3-octaprenyl-4-hydroxybenzoate carboxy-lyase; EC Number: 4.1.1.-; Gene id: Missing in annotation
- Oxo-acid lyase; EC Number: 4.3.1.-; Gene id: Missing in annotation
- ABC1 protein required for ubiquinone biosynthesis; EC Number: none; Gene id: TP01_0065
